# PYM-mago-Y14 complex
Organism: Drosophila melanogaster
Complex Portal accession: CPX-3147
Also called: PYM-mago-RBM8A complex; wibg-mago-Y14 complex; PYM-mago nashi-RNA-binding protein 8A complex
Assembly: Heterotrimer

A cytoplasmic protein complex that activates the disassembly of the mago-Y14 (mago-tsu) complex (CPX-3100) from the spliced mRNA during first round of translation, disassembling the exon-exon junction complex independently of the translational machinery. The mago-Y14 complex shuttles between the nucleus, where it is loaded onto specific mRNAs, and the cytoplasm and functions in translational regulation.

Properties: Complex formation occurs through a conserved interaction surface between PYM and the mago-Y14 heterodimer (CPX-3100). PYM binds at a surface formed by both mago and Y14. The interaction is through its N-terminal domain 58 residues, that bind as a small globular all-beta-domain to both mago and Y14, capping their heterodimerization interface. It binds at the alpha-helices of mago with extensive electrostatic interactions and at the beta2-beta3 loop of Y14 with hydrophobic interactions.

Gene Ontology: exon-exon junction complex binding (GO:1990448); positive regulation of nuclear-transcribed mRNA catabolic process, nonsense-mediated decay (GO:2000624); PYM-mago-Y14 complex (GO:1990509); positive regulation of protein complex disassembly (GO:0043243); cytosol (GO:0005829); nuclear import (GO:0051170)

Components:
1. mago (Protein mago nashi, UniProt P49028), 1 copy
2. Pym (Partner of Y14 and mago, UniProt P82804), 1 copy
3. tsu (RNA-binding protein 8A, UniProt Q9V535), 1 copy

PDB structures: 1RK8
Evidence: physical interaction evidence used in manual assertion (ECO:0000353); intact:EBI-1038052
References: PMID 19410547